Pathway figure: A gene network implicated in the seed dormancy in Arabidopsis
Paper: Towards a systems biology approach to understanding seed dormancy and germination. Steven Penfield, et al. Proc Biol Sci. 2009 Oct 22;276(1673):3561-3569. PMC2817297, F1

Caption: A gene network implicated in the seed dormancy in Arabidopsis. Dormancy is established during seed development when a transcription factor network (orange) and chromatin modifications (blue) programme pathways associated with seed development. In the imbibed seed, the interaction of the gibberellin signalling pathway (green) with the abscisic acid signalling pathway (yellow) and an environmental signalling network (red) control germination potential. The collective action of the regulatory genes controls events before or after germination. Connections in red indicate known direct protein–protein interactions in the network, black-dashed lines indicate regulation. Numbers in orange represent the first points at which environmental information modulating dormancy enters the network: 1, light quality and fluence; 2, temperature; 3, dry after-ripening; 4, nitrate.
